Reaction: S-adenosyl-L-homocysteine (MNXM1102167) + H(+) (MNXM1) + Bacteriochlorophyllide c (MNXM726550) = S-adenosyl-L-methionine (MNXM1363767) + Bacteriochlorophyllide d (MNXM740729)
Mass and charge balanced.
Compounds:
- S-adenosyl-L-homocysteine (MNXM1102167; chebi:57856), C14H20N6O5S, charge 0, SMILES NC1=NC=NC2=C1N=CN2[C@@H]1O[C@H](CSCC[C@H]([NH3+])C(=O)[O-])[C@@H](O)[C@H]1O
- H(+) (MNXM1; mnx:PROTON), H, charge 1, SMILES [H+]
- Bacteriochlorophyllide c (MNXM726550; keggC:C18161), C31H28MgN4O4*2, charge 0, SMILES [*]C1=C(C)/C2=C/C3=C(C(C)O)C(C)=C4/C(C)=C5\N=C(C6=C7C(=C([*])/C(=C/C1=N2)N7[Mg]N34)C(=O)C6)[C@@H](CCC(=O)O)[C@@H]5C
- S-adenosyl-L-methionine (MNXM1363767; chebi:59789), C15H23N6O5S, charge 1, SMILES C[S+](CC[C@H]([NH3+])C(=O)[O-])C[C@H]1O[C@@H](N2C=NC3=C2N=CN=C3N)[C@H](O)[C@@H]1O
- Bacteriochlorophyllide d (MNXM740729; keggC:C18160), C30H26MgN4O4*2, charge 0, SMILES [*]C1=C(C)/C2=C/C3=C(C(C)O)C(C)=C4/C=C5\N=C(C6=C7C(=C([*])/C(=C/C1=N2)N7[Mg]N43)C(=O)C6)[C@@H](CCC(=O)O)[C@@H]5C

The same reaction in each source database:
- KEGG: Bacteriochlorophyllide d + S-Adenosyl-L-methionine <=> Bacteriochlorophyllide c + S-Adenosyl-L-homocysteine

Names: S-adenosyl-L-methionine:bacteriochlorophyllide-d C20-methyltransferase; bacteriochlorophyllide d C-20 methyltransferase
EC numbers: 2.1.1.333 (bacteriochlorophyllide d C-20 methyltransferase)
Source identifiers: KEGG R09063
MetaNetX MNXR150492
